Type: protein
Organism: Homo sapiens

Targets:
1. [this protein] up-regulates IL31RA by binding. PMID 15184896
2. [this protein] up-regulates OSMR by binding. PMID 15184896

Regulator: IL31
Identifier: Q6EBC2
Protein name: Interleukin-31